One subsystem of Published model iJS747, a genome-scale metabolic model of Geobacter sulfurreducens PCA: 12 reactions and 9 genes.
The model file names no subsystems; reactions are grouped by the subsystem or pathway that their identifiers have in BiGG, VMH, KEGG or MetaCyc, so a group may be only a fragment of its pathway.

- kdo2lipid4L + myrsACP → ACP + lipa in the cytoplasm. Endotoxin Synthesis (myristoyl transferase) (EC 2.3.1.243), encoded by GSU3420.
- kdo2lipid4p + myrsACP → ACP + lipa_cold in the cytoplasm. Endotoxin Synthesis (myristoyl transferase), encoded by GSU3420.
- atp + gmh1p + h → adphep-D,D + ppi in the cytoplasm. D-glycero-D-manno-hepose 1-phosphate adenyltransferase (EC 2.7.7.70), encoded by GSU2085.
- ara5p + h2o + pep → kdo8p + pi in the cytoplasm. 2-dehydro-3-deoxy-phosphooctonate aldolase (EC 2.5.1.55), encoded by GSU1894.
- h2o + kdo8p → kdo + pi in the cytoplasm. 3-deoxy-manno-octulosonate-8-phosphatase (EC 3.1.3.45), encoded by GSU1892.
- ckdo + lipidA → cmp + h + kdolipid4 in the cytoplasm. 3-deoxy-D-manno-octulosonic acid transferase (EC 2.4.99.12), encoded by GSU2259.
- ckdo + kdolipid4 → cmp + h + kdo2lipid4 in the cytoplasm. 3-deoxy-D-manno-octulosonic acid transferase (EC 2.4.99.13), encoded by GSU2259.
- s7p ⇌ gmh7p in the cytoplasm. sedoheptulose 7-phosphate isomerase (EC 5.3.1.28), encoded by GSU2087.
- atp + gmh7p → adp + gmh17bp + h in the cytoplasm. D-glycero-D-manno-heptose 7-phosphate kinase, encoded by GSU2085.
- h2o + u3aga → ac + u3hga in the cytoplasm. UDP-3-0-acyl N-acetylglucosamine deacetylase (EC 3.5.1.108), encoded by GSU0731.
- h2o + u23ga → 2 h + lipidX + ump in the cytoplasm. UDP-sugar hydrolase (EC 3.6.1.54), encoded by GSU2456.
- lipidX + u23ga → h + lipidAds + udp in the cytoplasm. Lipid A disaccaride synthase (EC 2.4.1.182), encoded by GSU2261.

Genes: GSU3420, GSU2085, GSU1892, GSU1894, GSU2261, GSU2259, GSU2087, GSU0731, GSU2456

Subsystem: Lipopolysaccharide Biosynthesis / Recycling